A pathway in Homo sapiens.

Steps of the pathway (the order is not curated; it follows the arrows of the diagram):
1. IGF1R binds PIK3R (PIK3R1) (PMID 18769720)
2. IGF1R stimulates GP; GP -> IGF1R
3. PIK3R (PIK3R1) binds AKT1 (PMID 18769720)
4. PIK3R (PIK3R1) binds EGFR
5. EGFR stimulates GP; GP -> EGFR (PMID 26516900)
6. ERK binds AKT1 (PMID 18769720)
7. ERK -| NFKB (NFKB1)
8. F-ACTIN (ACTB) stimulates CDC42; CDC42 -> F-ACTIN (ACTB) (PMID 10975523)
9. CDC42 stimulates CDC44 (RFC1); CDC44 (RFC1) -> CDC42
10. CDC44 (RFC1) is required for GP; GP -> CDC44 (RFC1)
11. (Filamin A (FLNA), FILAMIN, Filamin B (FLNB), Filamin C (FLNC)) is required for CDC42; CDC42 -> (Filamin A (FLNA), FILAMIN, Filamin B (FLNB), Filamin C (FLNC)) (PMID 10975523)
12. PAK1 binds CDC42
13. PAK1 binds CDC42 (PMID 10975523)
14. PAK1 binds RAC1 (PMID 23342373)
15. RAC1 binds VAV2
16. RAC1 binds TIAM1
17. VAV2 stimulates CDC44 (RFC1); CDC44 (RFC1) -> VAV2
18. TIAM1 stimulates CDC44 (RFC1); CDC44 (RFC1) -> TIAM1
19. RHOC binds CDC44 (RFC1) (PMID 19625394)
20. RHOB binds CDC44 (RFC1) (PMID 19625394)
21. RASA2 binds CDC44 (RFC1)
22. RHOA binds CDC44 (RFC1)
23. ACTIN binds CDC44 (RFC1)
24. GELSOLIN (GSN) binds CDC44 (RFC1)
25. AXL stimulates GAS6; GAS6 -> AXL (PMID 17005688)
26. GAS6 is required for PtdSer; PtdSer -> GAS6 (PMID 17005688)
27. TYRO3 stimulates GAS6; GAS6 -> TYRO3 (PMID 17005688)
28. VP40 binds SOCS3
29. VP40 binds NEDD4
30. VP40 binds TSG101
31. VP40 binds IQGAP1
32. VP40 binds VPS4A
33. SOCS3 stimulates TLR4 (PMID 26246577)
34. TLR4 stimulates Cytokine Signal (PMID 26246577)
35. Cytokine Signal stimulates NFKB (NFKB1); NFKB (NFKB1) -> Cytokine Signal
36. NEDD4 stimulates Assembly and Budding (PMID 14673115)
37. Assembly and Budding -> Trans-Infection
38. Trans-Infection binds MHC1 (PMID 25493356)
39. Trans-Infection binds ICAM2 (PMID 11017109)
40. Trans-Infection binds MHC2 (PMID 25493356)
41. Trans-Infection binds ICAM3 (PMID 25642836)
42. TSG101 stimulates Assembly and Budding (PMID 14673115)
43. IQGAP1 stimulates Assembly and Budding (PMID 23637409)
44. VPS4A stimulates Assembly and Budding (PMID 14673115)
45. MERTK stimulates GAS6; GAS6 -> MERTK (PMID 17005688)
46. RAB7A [vesicle] stimulates RAB5A [vesicle] (PMID 26861015)
47. RAB5A [vesicle] modifies Lysosome [vesicle] (PMID 23342373)
48. CD300A binds PtdSer (PMID 24478428)
49. Endosome [nucleus] -> Lysosome [vesicle]
50. NPC2 [vesicle] binds NPC1 [vesicle] (PMID 26771495)
51. ITGAV binds MFGE8 (PMID 24478428)
52. MFGE8 is required for PtdSer; PtdSer -> MFGE8 (PMID 24478428)
53. ITGB3 binds MFGE8 (PMID 24478428)
54. HAVCR2 binds TIMD4 (PMID 25136083)
55. TIMD4 is required for PtdSer; PtdSer -> TIMD4 (PMID 23555248)
56. CLATHRIN (CLTA) acts on EPS15; EPS15 -> CLATHRIN (CLTA) (PMID 21855102)
57. CLATHRIN (CLTA) acts on TFAP2A; TFAP2A -> CLATHRIN (CLTA) (PMID 21855102)
58. CLATHRIN (CLTA) acts on DAB2IP; DAB2IP -> CLATHRIN (CLTA) (PMID 21855102)
59. CTSB [vesicle] cleaves EBOLA [vesicle] (PMID 22031933)
60. EBOLA [vesicle] modifies NPC1 [vesicle] (PMID 26771495)
61. EBOLA [vesicle] -> VIRUS' RNA [vesicle]
62. VIRUS' RNA [vesicle] acts on the receptor TPCN2 [vesicle]
63. TPCN2 [vesicle] -> Transcription, Translation and Replication (PMID 26468524)
64. Transcription, Translation and Replication -> Assembly and Budding
65. Transcription, Translation and Replication -> sGP
66. Transcription, Translation and Replication -> ssGP
67. sGP acts on the receptor ADAM17
68. ADAM17 -> Exit of Secreted GP (PMID 15103332)
69. ssGP acts on the receptor ADAM17
70. CTSL [vesicle] cleaves EBOLA [vesicle] (PMID 22031933)
71. HAVCR1 stimulates TIMD4; TIMD4 -> HAVCR1 (PMID 26487564)
72. VP24 stimulates KPNA1
73. KPNA1 -| STAT1 (PMID 16698996)
74. BST2 -| GP1,2; GP1,2 -| BST2
75. BST2 -| Assembly and Budding (PMID 25396298)
76. GP1,2 stimulates SOCS3
77. GP1,2 -| ITGA1 (PMID 26379663)
78. GP1,2 -| ITGA2 (PMID 26379663)
79. GP1,2 -| ITGA3 (PMID 26379663)
80. GP1,2 -| ITGA4 (PMID 26379663)
81. GP1,2 -| ITGA5 (PMID 26379663)
82. GP1,2 -| ITGA6 (PMID 26379663)
83. GP1,2 -| ITGB1 (PMID 17718913)
84. ITGA1 -> Cell Adhesion Immune Surveillance
85. ITGA2 -> Cell Adhesion Immune Surveillance
86. ITGA3 -> Cell Adhesion Immune Surveillance
87. ITGA4 -> Cell Adhesion Immune Surveillance
88. ITGA5 -> Cell Adhesion Immune Surveillance
89. ITGA6 -> Cell Adhesion Immune Surveillance
90. ITGB1 -> Cell Adhesion Immune Surveillance
91. IL4 stimulates CLEC4G (PMID 17339424)
92. NP -> Transcription, Translation and Replication
93. PP1 is required for VP30
94. VP30 -> Transcription, Translation and Replication
95. TOP1 drives transcription or translation of L
96. L -> Transcription, Translation and Replication
97. Interferon Response [nucleus] stimulates STAT1; STAT1 -> Interferon Response [nucleus] (PMID 22383882)
98. EP300 -> Interferon Response [nucleus] (PMID 25396298)
99. CREBBP -> Interferon Response [nucleus] (PMID 25396298)
100. DDX58 (RIGI) -> Interferon Response [nucleus]
101. EIF2S1 -> Interferon Response [nucleus]
102. IRF3 -> EP300
103. IRF3 -> CREBBP (PMID 25396298)
104. IRF7 -> Interferon Response [nucleus] (PMID 25396298)
105. GP binds C1QBP (PMID 11461707)
106. GP binds CLEC6A (PMID 23573288)
107. GP binds CLEC4G (PMID 16051304)
108. GP binds CLEC10A (PMID 21866103)
109. GP binds CLEC4M
110. GP binds CD209
111. GP binds ASGR1
112. C1QBP binds MBL2 (PMID 23573288)
113. MBL2 stimulates GP; GP -> MBL2 (PMID 23573288)
114. EIF2AK2 stimulates EIF2S1 (PMID 17065211)
115. PRKRA binds DDX58 (RIGI) (PMID 23870315)
116. TBK1 binds IRF3 (PMID 19694547)
117. IKBKE binds IRF7 (PMID 19153231)
118. VP35 -| EIF2AK2 (PMID 17065211)
119. VP35 -| PRKRA (PMID 23870315)
120. VP35 -| TBK1
121. VP35 -| IKBKE
122. VP35 binds LC8 (DYNLL1) ("Mutational analysis demonstrates that VP35 interaction is required for the functional effects of LC8."; PMID 25741013)
123. VP35 drives transcription or translation of Transcription, Translation and Replication
124. LC8 (DYNLL1) binds VP35 (this step -> Transcription, Translation and Replication (transcription/translation); "binding stabilizes the VP35 N-terminal oligomerization domain and enhances viral RNA synthesis."; PMID 25741013)

Also drawn, without a connecting line: CAVEOLIN; VPS11; VPS16 [vesicle]; RAB9A [vesicle]; VPS18; VPS33A [nucleus]; VPS39 [nucleus]; VPS41; FOLR1; HLA-A; HLA-B; HLA-C; HLA-DMA; HLA-DMB; HLA-DOA; HLA-DOB; NFKB1; NFKB2; REL; RELA; RELB; FLNA; FLNB; FLNC; CLTC; CLTA; CLTB; CLTCL1; HLA-DPA1; HLA-E; HLA-F; HLA-G; HLA-DPB1; HLA-DQA1; HLA-DQA2; GSN; SCIN; ACTN1; ACTN4; CAV1; CAV2; CAV3; HLA-DQB1; HLA-DQB2; HLA-DRA; HLA-DRB1; HLA-DRB3; HLA-DRB4; HLA-DRB5; PIK3R1; PIK3CA; PIK3CB; PIK3CD; PIK3R2; PIK3R3; MAPK1; MAPK3; ACTB; ACTG1

Gene products (132): ITGA2, FLNA, CLEC10A, ASGR1, ADAM17, ICAM2, ICAM3, RHOB, CD209, CLEC4M, HAVCR1, GAS6, TYRO3, ITGA3, ITGA4, ITGA5, ITGA1, ITGA6, ITGB1, ITGB3, BST2, RAB7A, RAB5A, NPC1, NPC2, CTSB, CTSL, AXL, MERTK, IKBKE, IRF7, KPNA1, CLEC4G, IQGAP1, TBK1, C1QBP, TLR4, TIMD4, TPCN2, TSG101, STAT1, NEDD4, SOCS3, PIK3R1, CDC42, IRF3, CLTA, ITGAV, CLEC6A, MBL2, FOLR1, RHOC, RAC1, EGFR, AKT1, MFGE8, CD300A, PRKRA, RIGI, HAVCR2, IL4, DAB2IP, TFAP2A, RAB9A, EIF2AK2, EIF2S1, VPS33A, VPS18, VPS39, VPS41, VPS11, VPS16, NFKB1, VPS4A, EPS15, RASA2, RHOA, GSN, EP300, CREBBP, RFC1, ACTB, PAK1, TIAM1, VAV2, IGF1R, CLTC, CLTB, CLTCL1, CAV1, CAV2, CAV3, PIK3CA, PIK3CB, PIK3CD, PIK3R3, PIK3R2, DYNLL1, TOP1, FLNB, FLNC, SCIN, MAPK1, MAPK3, NFKB2, REL, RELA, ACTN1, ACTN4, ACTG1, HLA-A, HLA-B, HLA-C, HLA-DMA, HLA-DMB, HLA-DOA, HLA-DOB, HLA-DPA1, HLA-E, HLA-F, HLA-G, HLA-DPB1, HLA-DQA1, HLA-DQA2, HLA-DQB1, HLA-DQB2, HLA-DRA, HLA-DRB1, HLA-DRB3, HLA-DRB4, HLA-DRB5, RELB

This is the pathway: Ebola virus infection in host
Organism: Homo sapiens. WikiPathways WP4217.
Classified as: viral infectious disease; Ebola hemorrhagic fever

The Ebola virus (EBOV) pathway represents the virus infection on humans, depicted from the left to the right of the picture. The initial targets are macrophages and dendritic cells, but the virus has tropism to infect all kinds of cells, with the exception of lymphocytes. Here we represent all cells in general within one diagram.
Ebola attaches to the plasma membrane and after that, a viral glycoprotein induces penetration by endocytosis. This process is made by membrane proteins. During the penetration, its particles travel in compartments where viral glycoproteins are cleaved and fused to the endosomal membrane, which results in the uncoating of viral particles into the cell's cytoplasm. The virus then begins replicating and down-regulating the host's immune response. During the release process, the newly-created viruses are released from host cells, either by causing them to break apart, by waiting for their death, or by budding off through their membrane. Depending on the type of infected cell some trans-infection could happen. 

This pathway was built using a text-mining approach to obtain interactions between genes related to this process. To our knowledge, it is the first comprehensive pathway depicting the Ebola pathway to date.

Diagram labels: Lopes, E. N. 2017; Nucleus; Actin Cytoskeleton; dsRNA; Macropinocytosis; Changes the pH; Fusion to; Fusion to Ebola's GP; Cleave Envelope; Exit by; Cell Membrane; Isoforms
Notes on components:
- MHC1: "In humans, the HLAs corresponding to MHC class I are HLA-A, HLA-B, and HLA-C." https://en.wikipedia.org/wiki/MHC_class_I
- MHC2: "In humans, the MHC class II protein complex is encoded by the human leukocyte antigen gene complex (HLA). HLAs corresponding to MHC class II are HLA-DP, HLA-DM, HLA-DOA, HLA-DOB, HLA-DQ, and HLA-DR." https://en.wikipedia.org/wiki/MHC_class_II
- CDC44 (RFC1): Annotated according to synonimic name with RFC1 according to Uniprot (although not mentioned for Homo sapiens species).
Literature for components:
- RAB9A: PMID 16140752
References:
- Li M et al. (2014) TIM-family proteins inhibit HIV-1 release. Proc Natl Acad Sci U S A. PMID 25136083
- Luthra P et al. (2013) Mutual antagonism between the Ebola virus VP35 protein and the RIG-I activator PACT determines infection outcome. Cell Host Microbe. PMID 23870315
- Zhang AP et al. (2012) The ebola virus interferon antagonist VP24 directly binds STAT1 and has a novel, pyramidal fold. PLoS Pathog. PMID 22383882
- Lu J et al. (2013) Host IQGAP1 and Ebola virus VP40 interactions facilitate virus-like particle egress. J Virol. PMID 23637409
- Gramberg T et al. (2005) LSECtin interacts with filovirus glycoproteins and the spike protein of SARS coronavirus. Virology. PMID 16051304
- Yuan S et al. (2015) TIM-1 acts a dual-attachment receptor for Ebolavirus by interacting directly with viral GP and the PS on the viral envelope. Protein Cell. PMID 26487564
- Lennemann NJ et al. (2014) Comprehensive functional analysis of N-linked glycans on Ebola virus GP1. MBio. PMID 24473128
- Melanson VR et al. (2015) Ebola virus infection induces irregular dendritic cell gene expression. Viral Immunol. PMID 25493356
- Carette JE et al. (2011) Ebola virus entry requires the cholesterol transporter Niemann-Pick C1. Nature. PMID 21866103
- Dolnik O et al. (2004) Ectodomain shedding of the glycoprotein GP of Ebola virus. EMBO J. PMID 15103332
- Yan H et al. (2015) Targeting C-Type Lectin Receptors for Cancer Immunity. Front Immunol. PMID 26379663
- Mason CP et al. (2015) Human lectins and their roles in viral infections. Molecules. PMID 25642836
- Geijtenbeek TB et al. (2000) DC-SIGN-ICAM-2 interaction mediates dendritic cell trafficking. Nat Immunol. PMID 11017109
- Esteves GH et al. (2007) New insights about host response to smallpox using microarray data. BMC Syst Biol. PMID 17718913
- Simmons JA et al. (2016) Ebolavirus Glycoprotein Directs Fusion through NPC1+ Endolysosomes. J Virol. PMID 26468524
- Jemielity S et al. (2013) TIM-family proteins promote infection of multiple enveloped viruses through virion-associated phosphatidylserine. PLoS Pathog. PMID 23555248
- Prins KC et al. (2009) Ebola virus protein VP35 impairs the function of interferon regulatory factor-activating kinases IKKepsilon and TBK-1. J Virol. PMID 19153231
- Okumura A et al. (2015) Suppressor of Cytokine Signaling 3 Is an Inducible Host Factor That Regulates Virus Egress during Ebola Virus Infection. J Virol. PMID 26246577
- Murray JL et al. (2005) Rab9 GTPase is required for replication of human immunodeficiency virus type 1, filoviruses, and measles virus. J Virol. PMID 16140752
- Feng Z et al. (2007) The VP35 protein of Ebola virus inhibits the antiviral effect mediated by double-stranded RNA-dependent protein kinase PKR. J Virol. PMID 17065211
- Bhattacharyya S et al. (2011) Differential requirements for clathrin endocytic pathway components in cellular entry by Ebola and Marburg glycoprotein pseudovirions. Virology. PMID 21855102
- Brudner M et al. (2013) Lectin-dependent enhancement of Ebola virus infection via soluble and transmembrane C-type lectin receptors. PLoS One. PMID 23573288
- Garrett WS et al. (2000) Developmental control of endocytosis in dendritic cells by Cdc42. Cell. PMID 10975523
- Spence JS et al. (2016) Direct Visualization of Ebola Virus Fusion Triggering in the Endocytic Pathway. MBio. PMID 26861015
- Panchal RG et al. (2003) In vivo oligomerization and raft localization of Ebola virus protein VP40 during vesicular budding. Proc Natl Acad Sci U S A. PMID 14673115
- Audet J et al. (2015) Immune evasion in ebolavirus infections. Viral Immunol. PMID 25396298
- Luthra P et al. (2015) Ebola virus VP35 interaction with dynein LC8 regulates viral RNA synthesis. J Virol. PMID 25741013
- Brecher M et al. (2012) Cathepsin cleavage potentiates the Ebola virus glycoprotein to undergo a subsequent fusion-relevant conformational change. J Virol. PMID 22031933
- Wang H et al. (2016) Ebola Viral Glycoprotein Bound to Its Endosomal Receptor Niemann-Pick C1. Cell. PMID 26771495
- Morizono K et al. (2014) Role of phosphatidylserine receptors in enveloped virus infection. J Virol. PMID 24478428
- Vande Burgt NH et al. (2015) Requirements within the Ebola Viral Glycoprotein for Tetherin Antagonism. Viruses. PMID 26516900
- Reid SP et al. (2006) Ebola virus VP24 binds karyopherin alpha1 and blocks STAT1 nuclear accumulation. J Virol. PMID 16698996
- Saeed MF et al. (2008) Phosphoinositide-3 kinase-Akt pathway controls cellular entry of Ebola virus . PMID 18769720
- Bhattacharyya S et al. (2012) Endocytic pathways involved in filovirus entry: advances, implications and future directions. Viruses. PMID 23342373
- Shimojima M et al. (2006) Tyro3 family-mediated cell entry of Ebola and Marburg viruses. J Virol. PMID 17005688
- Chan SY et al. (2001) Folate receptor-alpha is a cofactor for cellular entry by Marburg and Ebola viruses. Cell. PMID 11461707
- Quinn K et al. (2009) Rho GTPases modulate entry of Ebola virus and vesicular stomatitis virus pseudotyped vectors. J Virol. PMID 19625394
- Basler CF et al. (2009) Evasion of interferon responses by Ebola and Marburg viruses. J Interferon Cytokine Res. PMID 19694547
- Dominguez-Soto A et al. (2007) The DC-SIGN-related lectin LSECtin mediates antigen capture and pathogen binding by human myeloid cells. Blood. PMID 17339424